PRKN (parkinson protein 2, E3 ubiquitin protein ligase (parkin))
Signalling relations curated in SPIKE. Organism: Homo sapiens.

- Member of: PARK2-FBXW7-CUL1 (complex)
- Upstream: CSNK1A1 inhibits (-) PRKN by phosphorylation [Rubio de la Torre 2009, PMID 19050041]
- Upstream: CDK5 inhibits (-) PRKN by phosphorylation [Rubio de la Torre 2009, PMID 19050041]
- Downstream: PRKN inhibits (-) CCNE1 by ubiquitination [Morris 2010, PMID 20418918] [Staropoli 2003, PMID 12628165]
- Downstream: PRKN inhibits (-) SEPTIN5 by ubiquitination [Morris 2010, PMID 20418918]
- Downstream: PRKN inhibits (-) RANBP2 by ubiquitination [Morris 2010, PMID 20418918]
- Downstream: PRKN inhibits (-) PUF60 by ubiquitination [Morris 2010, PMID 20418918]
- Downstream: PRKN inhibits (-) SNCAIP by ubiquitination [Morris 2010, PMID 20418918]
- Downstream: PRKN activates (+) CTNNB1 by ubiquitination [Morris 2010, PMID 20418918]
- Downstream: PRKN inhibits (-) JUN by ubiquitination [Morris 2010, PMID 20418918]
- Downstream: PRKN inhibits (-) HSP70 by ubiquitination, acting on HSPA1B [Morris 2010, PMID 20418918]
- Downstream: PRKN inhibits (-) ATXN2 by ubiquitination [Morris 2010, PMID 20418918]
- Downstream: PRKN inhibits (-) SNCA by ubiquitination [Morris 2010, PMID 20418918]
- Downstream: PRKN activates (+) PINK1 by physical interaction [Deas 2009, PMID 20049715]
- Downstream: PRKN inhibits (-) VDAC1 by ubiquitination. marks damaged mitochondria for degradation by autophagy [Geisler 2010, PMID 20098416]
- Downstream: PRKN inhibits (-) Damaged mitochondria by ubiquitination. specific proteins on outer membrane get ubiquitinated [Ding 2010, PMID 20573959]
- Downstream: PRKN activates (+) IKBKG by ubiquitination [Shifera 2010, PMID 20301198]
- Downstream: PRKN inhibits (-) SYT11 by ubiquitination [Imai 2004, PMID 15194120]
- Downstream: PRKN activates (+) CCNE1 by dephosphorylation [Imai 2004, PMID 15194120]
- Downstream: PRKN regulates (effect not stated) SEPTIN5 by ubiquitination [Imai 2004, PMID 15194120]
- Downstream: PRKN inhibits (-) GPR37 by ubiquitination [Imai 2004, PMID 15194120]
- Downstream: PRKN inhibits (-) AIMP2 by ubiquitination [Corti 2003, PMID 12783850]
- Downstream: PRKN activates (+) SEPTIN5. Extracted automatically from Kegg XML filespath:hsa05020
- Downstream: PRKN activates (+) SNCAIP. Extracted automatically from Kegg XML filespath:hsa05020
- Downstream: PRKN activates (+) GPR37. Extracted automatically from Kegg XML filespath:hsa05020
- Interacts with: RAD1 (IP) [PMID 16169070]; PSMD4 (IP) [PMID 15194120]; PSMA7 (IP) [PMID 15987638]; RGS2 (IP) [PMID 16169070]; RANBP2 (Y2H) [PMID 17145710]; RAC1 (IP) [PMID 16169070]; UBE2G1 (IP) [PMID 16189514]; UBB (IP) [PMID 16189514]; UBASH3B [PMID 17599067]; VCL (IP) [PMID 16189514]; UBASH3A [PMID 17599067]; RGPD2 (IP) [PMID 16332688]; HEXD (Y2H) [PMID 16169070, 17145710]; PAFAH1B2 (IP) [PMID 16169070]; PDCD2 (IP) [PMID 19146857]; PINK1 (IP) [PMID 20418918]; TRIP13 (IP) [PMID 16189514]; UBE2L6 (IP) [PMID 16189514]; Damaged mitochondria [PMID 20573959]; COXFA4L2 (Y2H) [PMID 16169070]